Pathway figure: Hedgehog Signaling Pathway in Head and Neck Squamous Cell Carcinoma
Paper: The Role of Hedgehog Signaling Pathway in Head and Neck Squamous Cell Carcinoma. Piotr Cierpikowski, et al. Cells. 2023 Aug;12(16). PMC10453169, F5
Candidate Homo sapiens genes, from OCR of the figure and alias matching: SHH, HHAT, SMO

Caption: The potential therapeutic approaches for inhibition of the Hedgehog signaling pathway
